# Inpp5f, inositol polyphosphate-5-phosphatase F (Mus musculus)

Lipid-related gene in the LIPID MAPS Proteome Database (LMP006569). Gene ID 101490. UniProt Q8CDA1.

Synonyms: 5830435P03Rik; AI115354; AW561896; SAC2; cI-27; mKIAA0966
Map Location: 7 F3 7
GO function: phosphoric ester hydrolase activity (IEA)
GO process: cardiac muscle hypertrophy in response to stress (IMP); phosphatidylinositol catabolic process (IMP); phosphatidylinositol-mediated signaling (IMP); regulation of protein kinase B signaling (IEA)
Domains: Inositol_phosphatase; SAC domain